Caption: Photosynthesis and photoassimilate metabolism in cyanobacteria. Abbreviations: 2-PGA, 2-phosphoglyceric acid; 3-PGA, 3-phosphoglyceric acid; F6P, fructose-6-phosphate; PEP, phosphoenolpyruvic acid; RuBP: ribulose 1,5-bisphosphate; TCA cycle, tricarboxylic acid cycle; acetyl CoA, acetyl coenzyme A. The pathway at the upper right is the added pathway for ethanol synthesis.
Paper: Ethanol Synthesis by Genetic Engineering in Cyanobacteria. Ming-De Deng, et al. Appl Environ Microbiol. 1999 Feb;65(2):523-528. PMC91056, F5
Pathway figure: Photosynthesis and photoassimilate metabolism in cyanobacteria
